Pigment biosynthesis in Aspergillus nidulans (strain FGSC A4 / ATCC 38163 / CBS 112.46 / NRRL 194 / M139) (Emericella nidulans)

Class: Pigment biosynthesis

Member: Nonribosomal peptide synthetase ivoA, gene ivoA, UniProt C8V7P4, EC 5.1.-.-
  L-tryptophan + ATP + H2O => D-tryptophan + AMP + diphosphate + H(+) [RHEA:63892] PMID:31573806
  Function: Nonribosomal peptide synthetase; part of the pathway that mediates the biosynthesis of the gray-brown conidiophore pigment (PubMed:23617571, PubMed:28108400). The first step of the pathway is performed by the nonribosomal peptide synthetase ivoA that catalyzes ATP-dependent unidirectional stereoinversion of L-tryptophan to D-tryptophan with complete conversion (PubMed:31573806). While the stereoinversion is catalyzed by the epimerization (E) domain of ivoA, the terminal condensation (C) domain stereoselectively hydrolyzes D-tryptophanyl-S-phosphopantetheine thioester and thus represents a non-canonical C domain function (PubMed:31573806). D-tryptophan is acetylated, probably by an endogenous acetyltransferase (Probable). N-acetyltryptophan is further 6-hydroxylated into N-acetyl-6-hydroxytryptophan (AHT) by the cytochrome P450 monooxygenase ivoC (PubMed:28108400). N-acetyl-6-hydroxytryptophan is substrate of the N-acetyl-6-hydroxytryptophan oxidase ivoB to produce the gray-brown conidiophore pigment (PubMed:2126551, PubMed:28108400, Ref.3).
  Evidence for the pathway: experimental (PMID:2126551, PMID:28108400)
Member: N-acetyl-6-hydroxytryptophan oxidase ivoB, gene ivoB, UniProt Q5BGU9, EC 1.14.-.-
  Cofactors: Cu(2+)
  Regulation: Activity is inhibited by 2,3-dihydroxynaphthalene, phenylhydrazine, diethyl dithiocarbamate and 8-hydroxyquinolene (PubMed:2126551).
  Function: Nonribosomal peptide synthetase; part of the pathway that mediates the biosynthesis of the gray-brown conidiophore pigment (PubMed:23617571, PubMed:28108400). The first step of the pathway is performed by the nonribosomal peptide synthetase ivoA that catalyzes ATP-dependent unidirectional stereoinversion of L-tryptophan to D-tryptophan with complete conversion (PubMed:31573806). While the stereoinversion is catalyzed by the epimerization (E) domain of ivoA, the terminal condensation (C) domain stereoselectively hydrolyzes D-tryptophanyl-S-phosphopantetheine thioester and thus represents a non-canonical C domain function (PubMed:31573806). D-tryptophan is acetylated, probably by an endogenous acetyltransferase (Probable). N-acetyltryptophan is further 6-hydroxylated into N-acetyl-6-hydroxytryptophan (AHT) by the cytochrome P450 monooxygenase ivoC (PubMed:28108400). N-acetyl-6-hydroxytryptophan is substrate of the N-acetyl-6-hydroxytryptophan oxidase ivoB to produce the gray-brown conidiophore pigment (PubMed:2126551, PubMed:28108400, Ref.4).
  Evidence for the pathway: experimental (PMID:2126551, PMID:28108400)
Member: N-acetyltryptophan 6-hydroxylase ivoC, gene ivoC, UniProt C8V7P3, EC 1.-.-.-
  Cofactors: heme
  Location: Membrane; Single-pass membrane protein
  Function: N-acetyltryptophan 6-hydroxylase; part of the pathway that mediates the biosynthesis of the gray-brown conidiophore pigment (PubMed:23617571, PubMed:28108400). The first step of the pathway is performed by the nonribosomal peptide synthetase ivoA that catalyzes ATP-dependent unidirectional stereoinversion of L-tryptophan to D-tryptophan with complete conversion (PubMed:31573806). While the stereoinversion is catalyzed by the epimerization (E) domain of ivoA, the terminal condensation (C) domain stereoselectively hydrolyzes D-tryptophanyl-S-phosphopantetheine thioester and thus represents a non-canonical C domain function (PubMed:31573806). D-tryptophan is acetylated, probably by an endogenous acetyltransferase (Probable). N-acetyltryptophan is further 6-hydroxylated into N-acetyl-6-hydroxytryptophan (AHT) by the cytochrome P450 monooxygenase ivoC (PubMed:28108400). N-acetyl-6-hydroxytryptophan is substrate of the N-acetyl-6-hydroxytryptophan oxidase ivoB to produce the gray-brown conidiophore pigment (PubMed:2126551, PubMed:28108400, Ref.3).
  Evidence for the pathway: experimental (PMID:28108400)
